# Pheromone alpha factor receptor (STE2, UniProt D6VTK4)

Organism: Saccharomyces cerevisiae S288C

## Regulation
Mating factor alpha-2 activates (+) Pheromone alpha factor receptor
Pheromone alpha factor receptor activates (+) Guanine nucleotide-binding protein alpha-1 subunit

## Function
Receptor for alpha-factor pheromone; seven transmembrane-domain GPCR that interacts with both pheromone and a heterotrimeric G protein to initiate the signaling response that leads to mating between haploid a and alpha cells. - SGD